Organism: Deinococcus deserti VCD115
Source: RegPrecise 3
Regulator type: RNA regulatory element
Size: 2 genes in 1 operons
Method: comparative genomics reconstruction; positions are relative to the first gene's start codon

Regulated operons:
Operon rplJ-rplL
  Element: ATAGGCCCCAATTCC... at -120 (score 20.5)
  rplJ (Deide_06060): LSU ribosomal protein L10p (P0)
  rplL (Deide_06050): LSU ribosomal protein L7/L12 (P1/P2)

Regulon: L10_leader regulon
Biological process: Ribosome biogenesis
Regulator family: RF00557
Regulog: L10_leader - Deinococcus-Thermus
